Ankrah2021 - Genome scale metabolic model of Drosophila gut microbe Lactobacillus plantarum (BioModels MODEL2002040006): UDP-N-Acetyl-D-Glucosamine Biosynthesis I
Organism: Lactiplantibacillus plantarum
4 reactions and 5 genes.

reaction | equation | compartment | EC | gene rule | PMID
GF6PTA: Glutamine-fructose-6-phosphate transaminase | D-Fructose 6-phosphate + L-Glutamine <=> D-Glucosamine 6-phosphate + L-Glutamate | cytoplasm | 2.6.1.16 | LpDm1_0779 or LpDm1_1988 | -
PGAMT: Phosphoglucosamine mutase | D-Glucosamine 6-phosphate <=> D-Glucosamine1-phosphate | cytoplasm | 5.4.2.10 | LpDm1_0781 or LpDm1_1250 | -
G1PACT: Glucosamine-1-phosphate N-acetyltransferase | Acetyl-CoA + D-Glucosamine1-phosphate => N-Acetyl-D-glucosamine 1-phosphate + CoA + H+ | cytoplasm | 2.3.1.157 | LpDm1_0740 | -
UAGDP: UDP-N-acetylglucosamine diphosphorylase | N-Acetyl-D-glucosamine 1-phosphate + H+ + UTP <=> Diphosphate + UDP-N-acetyl-D-glucosamine | cytoplasm | 2.7.7.23, 2.7.7.27 | LpDm1_0740 | -